# cinnamyl-alcohol:NADP+ oxidoreductase
KEGG reaction R06571

## Equation
Caffeic aldehyde + NADPH + H+ <=> Caffeyl alcohol + NADP+

## Compounds
* NADPH (C00005, C21H30N7O17P3)
* NADP+ (C00006, C21H29N7O17P3)
* H+ (C00080, H)
* Caffeic aldehyde (C10945, C9H8O3)
* Caffeyl alcohol (C12206, C9H10O3)

## Substrate-product pairs
* NADPH / NADP+ (RC00001)
* Caffeic aldehyde / Caffeyl alcohol (RC00649)

## Pathways
* Phenylpropanoid biosynthesis (map00940)
* Biosynthesis of secondary metabolites (map01110)

## Enzymes
* cinnamyl-alcohol dehydrogenase (EC 1.1.1.195)

## Orthologs
* cinnamyl-alcohol dehydrogenase (CAD, K00083): Arabidopsis CAD1, CAD2, CAD3, ATCAD4, CAD5, CAD6, ELI3-1, ELI3-2, CAD9

## Comment
* cinnamyl alcohol dehydrogenase

## Cross-references
* RHEA: 45731
